Organism: Homo sapiens
Source: PhosphoSitePlus regulatory sites

Modified sites with a known effect (4):
- S21 phosphorylation: SPAGVDLsLTGLPPP | function: molecular association, regulation; intracellular localization | process: carcinogenesis, induced; cytoskeletal reorganization; signaling pathway regulation | protein binding: STIL (induced) | note: interaction with STIL promotes STIL relocation to the centrioles | PMID 31358734
- S47 phosphorylation: KPIVRSVsVVTGSEQ | function: molecular association, regulation | protein binding: 14-3-3 zeta (induced); 14-3-3 epsilon (induced) | note: 14-3-3-dependent centriolar satellite remodelling upon cell stress. | PMID 26616734
- S78 phosphorylation: NNLRRSNsTTQVSQP | function: molecular association, regulation | process: cell cycle regulation; cytoskeletal reorganization | protein binding: 14-3-3 zeta (induced); 14-3-3 epsilon (induced) | note: maintain integrity of centriolar satellites in interphase; 14-3-3-dependent centriolar satellite remodelling upon cell stress. | PMID 26616734; 30804208
- T205 phosphorylation: PLKSSNQtAPSLNNI | function: molecular association, regulation; intracellular localization | process: carcinogenesis, induced; cytoskeletal reorganization; signaling pathway regulation | protein binding: STIL (induced) | note: interaction with STIL promotes STIL relocation to the centrioles | PMID 31358734

Protein: CEP131 (centrosomal protein 131)
Protein type: Calcium-binding
UniProt: Q9UPN4
